POU2F3 (POU class 2 homeobox 3)
Homo sapiens, CollecTRI2

Regulator class: DNA-binding transcription factor
Content: signed links from curated resources and from text mining of abstracts (ExTRI2); counts in brackets are statements of an increase or a decrease

Activated targets (10):
- AVIL (advillin): ExTRI2; PMID 32617896
- BAX (BCL2 associated X, apoptosis regulator): ExTRI2; PMID 32730101
- BCL2 (BCL2 apoptosis regulator): ExTRI2 (3 up, 0 down); PMID 32730101, 36918717, 36253891
- CDK11B (cyclin dependent kinase 11B): TFactS; PMID 15656972
- ETV1 (ETS variant transcription factor 1): ExTRI2; PMID 37045597
- KRT10 (keratin 10): ExTRI2, GEREDB (3 up, 0 down); PMID 7682011, 20888799, 25178105
- PLCG2 (phospholipase C gamma 2): ExTRI2; PMID 36253891
- SCNN1A (sodium channel epithelial 1 subunit alpha): ExTRI2; PMID 37045597
- SPRR2A (small proline rich protein 2A): ExTRI2, TRRUST, TFactS, GOA, DoRothEA_A (3 up, 0 down); PMID 8816448, 12624109
- TRPM5 (transient receptor potential cation channel subfamily M member 5): ExTRI2 (7 up, 0 down); PMID 29216297, 37380560, 29530408, 24428937, 33219051

Repressed targets (9):
- AKT1 (AKT serine/threonine kinase 1): ExTRI2; PMID 32730101
- IL25 (interleukin 25): ExTRI2 (1 up, 1 down); PMID 38061015, 9991087
- DCLK1 (doublecortin like kinase 1): ExTRI2; PMID 9991087
- KRT14 (keratin 14): ExTRI2, GEREDB (0 up, 8 down); PMID 11429405, 20888799, 9242494
- PSORS1C2 (psoriasis susceptibility 1 candidate 2): ExTRI2; PMID 9242494
- MMP19 (matrix metallopeptidase 19): ExTRI2, GEREDB (0 up, 3 down); PMID 17195013
- ALOX5 (arachidonate 5-lipoxygenase): ExTRI2; PMID 9991087
- MTOR (mechanistic target of rapamycin kinase): ExTRI2; PMID 32730101
- NGFR (nerve growth factor receptor): ExTRI2; PMID 30261693

Targets with no sign in the literature, given a positive sign by the database's default rules (11):
- ASCL2 (achaete-scute family bHLH transcription factor 2): ExTRI2; PMID 29945888
- CHAT (choline O-acetyltransferase): ExTRI2; PMID 24428937
- HDAC9 (histone deacetylase 9): ExTRI2; PMID 35668088
- IGF1R (insulin like growth factor 1 receptor): ExTRI2; PMID 29945888
- ITGA2B (integrin subunit alpha 2b): ExTRI2; PMID 28081621
- ITGB3 (integrin subunit beta 3): ExTRI2; PMID 28905013, 10758736, 34471538, 17907177, 15840736, 21813062, 18429969, 2565345 and 8 more
- IVL (involucrin): ExTRI2; PMID 25178105
- LORICRIN (loricrin cornified envelope precursor protein): GEREDB; PMID 9242494
- MYC (MYC proto-oncogene, bHLH transcription factor): ExTRI2; PMID 36325065
- PVT1 (Pvt1 oncogene): ExTRI2; PMID 36562080
- SOX9 (SRY-box transcription factor 9): ExTRI2; PMID 37380560, 29945888
